TRNA-queuosine biosynthesis in Pseudomonas syringae pv. syringae (strain B728a)

Class: tRNA modification

Member: S-adenosylmethionine:tRNA ribosyltransferase-isomerase, gene queA (Psyr_1227), UniProt Q9L6W2, EC 2.4.99.17
  7-aminomethyl-7-carbaguanosine(34) in tRNA + S-adenosyl-L-methionine = epoxyqueuosine(34) in tRNA + adenine + L-methionine + 2 H(+) [RHEA:32155]
  Location: Cytoplasm
  Function: Transfers and isomerizes the ribose moiety from AdoMet to the 7-aminomethyl group of 7-deazaguanine (preQ1-tRNA) to give epoxyqueuosine (oQ-tRNA).
  Evidence for the pathway: by sequence model
Member: NADPH-dependent 7-cyano-7-deazaguanine reductase, gene queF (Psyr_1907), UniProt Q4ZV71, EC 1.7.1.13
  7-aminomethyl-7-carbaguanine + 2 NADP(+) = 7-cyano-7-carbaguanine + 2 NADPH + 3 H(+) [RHEA:13409]
  Location: Cytoplasm
  Evidence for the pathway: by sequence model
